EC 3.1.3.32: polynucleotide 3'-phosphatase (BRENDA) (part 1 of 3)
Reaction: a 3'-phosphopolynucleotide + H2O = a polynucleotide + phosphate
Class: Hydrolases > Acting on ester bonds > Phosphoric-monoester hydrolases
Synonyms: 2'(3')-polynucleotidase, phosphatase, polynucleotide 3'-, DNA 3'-phosphatase, deoxyribonucleate 3'-phosphatase, 5' polynucleotidekinase 3' phosphatase, 3'-phosphatase/5'-OH kinase, chromatin 3'-phosphatase, PNKP, polynucleotide kinase 3'-phosphatase, SNQI-PNK, 3'-phosphatase, Tpp1, AtZDP, Pnk1, RNA ligase 1, Rnl1, 5'-polynucleotide kinase/3'-phosphatase, polynucleotide kinase-phosphatase, polynucleotide kinase/phosphatase, T4 polynucleotide kinase/phosphatase, 3' phosphatase, polynucleotide kinase phosphatase, APTX/PNKP-like factor, APLF
KEGG pathways: Aminobenzoate degradation; Microbial metabolism in diverse environments; Pyrimidine metabolism
BRENDA pathways: degradation of aromatic, nitrogen containing compounds

Protein in Acetivibrio thermocellus: studied in [Keppetipola 2006, Keppetipola 2007]
Substrates and products in Acetivibrio thermocellus: bis-p-nitrophenyl phosphate + H2O -> p-nitrophenyl phosphate + phosphate [Keppetipola 2006]; p-nitrophenyl phosphate + H2O -> p-nitrophenol + phosphate [Keppetipola 2006]; 2',3'-cAMP + H2O -> ? [Keppetipola 2007]; bis-p-nitrophenyl phosphate + H2O -> ? [Keppetipola 2007]; not active towards dimethyl-p-nitrophenyl phosphate, thymidine 5'-monophosphate-p-nitrophenyl ester, and p-nitrophenyl phosphorylcholine [Keppetipola 2007]; p-nitrophenyl phenylphosphonate + H2O -> ? [Keppetipola 2007]
Metals and ions in Acetivibrio thermocellus: Mn2+ (required for hydrolysis of bis-p-nitrophenyl phosphate) [Keppetipola 2006]; Ni2+ (required for hydrolysis of bis-p-nitrophenyl phosphate) [Keppetipola 2006]; Co2+ (0.5mM, supports one-third the activity of Mn2+) [Keppetipola 2007]; Mn2+ (0.5 mM, dependent) [Keppetipola 2007]; Mg2+, Ca2+, Co2+, Cd2+, Co2+, and Zn2+ have no significant influence on activity [Keppetipola 2007]; Ni2+ (0.5mM, supports one-third the activity of Mn2+) [Keppetipola 2007]
KM in Acetivibrio thermocellus: 1 mM for p-nitrophenyl phosphate (mutant enzyme H376N, at 45°C, in 50 mM Tris-HCl (pH 7.5), 0.5 mM MnCl2) [Keppetipola 2006]; 1.3 mM for p-nitrophenyl phosphate (mutant enzyme D392E, at 45°C, in 50 mM Tris-HCl (pH 7.5), 0.5 mM MnCl2) [Keppetipola 2006]; 1.6 mM for bis-p-nitrophenyl phosphate (mutant enzyme D236A, at 45°C, in 50 mM Tris-HCl (pH 8.0) 0.5 mM NiCl2) [Keppetipola 2006]; 2.2 mM for bis-p-nitrophenyl phosphate (mutant enzyme D236N, at 45°C, in 50 mM Tris-HCl (pH 8.0) 0.5 mM NiCl2) [Keppetipola 2006]; 3.4 mM for bis-p-nitrophenyl phosphate (mutant enzyme H264A, at 45°C, in 50 mM Tris-HCl (pH 8.0), 0.5 mM NiCl2) [Keppetipola 2006]; 3.6 mM for bis-p-nitrophenyl phosphate (mutant enzyme H189D, at 45°C, in 50 mM Tris-HCl (pH 8.0), 0.5 mM MnCl2) [Keppetipola 2006]; 4.9 mM for p-nitrophenyl phosphate (mutant enzyme D236A, at 45°C, in 50 mM Tris-HCl (pH 7.5), 0.5 mM MnCl2) [Keppetipola 2006]; 5 mM for p-nitrophenyl phosphate (mutant enzyme D236N, at 45°C, in 50 mM Tris-HCl (pH 7.5), 0.5 mM MnCl2) [Keppetipola 2006]; 5 mM for bis-p-nitrophenyl phosphate (mutant enzyme D236N, at 45°C, in 50 mM Tris-HCl (pH 8.0), 0.5 mM MnCl2) [Keppetipola 2006]; 5 mM for bis-p-nitrophenyl phosphate (mutant enzyme D392E, at 45°C, in 50 mM Tris-HCl (pH 8.0), 0.5 mM MnCl2) [Keppetipola 2006]; 5 mM for bis-p-nitrophenyl phosphate (mutant enzyme H376D, at 45°C, in 50 mM Tris-HCl (pH 8.0) 0.5 mM MnCl2) [Keppetipola 2006]; 6.3 mM for bis-p-nitrophenyl phosphate (wild type enzyme, at 45°C, in 50 mM Tris-HCl (pH 8.0), 0.5 mM NiCl2) [Keppetipola 2006]; 6.6 mM for p-nitrophenyl phosphate (mutant enzyme D236E, at 45°C, in 50 mM Tris-HCl (pH 7.5), 0.5 mM MnCl2) [Keppetipola 2006]; 6.6 mM for bis-p-nitrophenyl phosphate (mutant enzyme H189A, at 45°C, in 50 mM Tris-HCl (pH 8.0) 0.5 mM MnCl2) [Keppetipola 2006]; 7.2 mM for bis-p-nitrophenyl phosphate (mutant enzyme H376N, at 45°C, in 50 mM Tris-HCl (pH 8.0), 0.5 mM MnCl2) [Keppetipola 2006]; 7.4 mM for bis-p-nitrophenyl phosphate (mutant enzyme D392N, at 45°C, in 50 mM Tris-HCl (pH 8.0), 0.5 mM MnCl2) [Keppetipola 2006]; 9.6 mM for bis-p-nitrophenyl phosphate (mutant enzyme H264N, at 45°C, in 50 mM Tris-HCl (pH 8.0), 0.5 mM NiCl2) [Keppetipola 2006]; 11 mM for bis-p-nitrophenyl phosphate (mutant enzyme H264Q, at 45°C, in 50 mM Tris-HCl (pH 8.0), 0.5 mM NiCl2) [Keppetipola 2006]; 12 mM for bis-p-nitrophenyl phosphate (mutant enzyme D236A, at 45°C, in 50 mM Tris-HCl (pH 8.0), 0.5 mM MnCl2) [Keppetipola 2006]; 12 mM for bis-p-nitrophenyl phosphate (mutant enzyme R237K, at 45°C, in 50 mM Tris-HCl (pH 8.0), 0.5 mM NiCl2) [Keppetipola 2006]
KM in Acetivibrio thermocellus: 12 mM for p-nitrophenyl phosphate (wild type enzyme, at 45°C, in 50 mM Tris-HCl (pH 7.5), 0.5 mM MnCl2) [Keppetipola 2006]; 13 mM for p-nitrophenyl phosphate (mutant enzyme R237K, at 45°C, in 50 mM Tris-HCl (pH 7.5), 0.5 mM MnCl2) [Keppetipola 2006]; 18 mM for bis-p-nitrophenyl phosphate (mutant enzyme R237A, at 45°C, in 50 mM Tris-HCl (pH 8.0), 0.5 mM NiCl2) [Keppetipola 2006]; 18 mM for bis-p-nitrophenyl phosphate (mutant enzyme R237Q, at 45°C, in 50 mM Tris-HCl (pH 8.0), 0.5 mM NiCl2) [Keppetipola 2006]; 24 mM for bis-p-nitrophenyl phosphate (mutant enzyme H264A, at 45°C, in 50 mM Tris-HCl (pH 8.0), 0.5 mM MnCl2) [Keppetipola 2006]; 26 mM for bis-p-nitrophenyl phosphate (mutant enzyme H189Q, at 45°C, in 50 mM Tris-HCl (pH 8.0), 0.5 mM MnCl2) [Keppetipola 2006]; 38 mM for bis-p-nitrophenyl phosphate (mutant enzyme H264Q, at 45°C, in 50 mM Tris-HCl (pH 8.0), 0.5 mM MnCl2) [Keppetipola 2006]; 58 mM for bis-p-nitrophenyl phosphate (mutant enzyme H189E, at 45°C, in 50 mM Tris-HCl (pH 8.0), 0.5 mM MnCl2) [Keppetipola 2006]; 75 mM for p-nitrophenyl phosphate (mutant enzyme H264N, at 45°C, in 50 mM Tris-HCl (pH 7.5), 0.5 mM MnCl2) [Keppetipola 2006]; 88 mM for bis-p-nitrophenyl phosphate (wild type enzyme, at 45°C, in 50 mM Tris-HCl (pH 8.0), 0.5 mM MnCl2) [Keppetipola 2006]; 3.9 mM for 2',3'-cAMP (mutant enzyme H376D, in 50 mM Tris-HCl (pH 7.5), 0.5 mM MnCl2, at 45°C) [Keppetipola 2007]; 4.7 mM for 2',3'-cAMP (mutant enzyme H376N, in 50 mM Tris-HCl (pH 7.5), 0.5 mM MnCl2, at 45°C) [Keppetipola 2007]; 6.6 mM for 2',3'-cAMP (mutant enzyme D236N, in 50 mM Tris-HCl (pH 7.5), 0.5 mM MnCl2, at 45°C) [Keppetipola 2007]; 7.8 mM for 2',3'-cAMP (mutant enzyme D236A, in 50 mM Tris-HCl (pH 7.5), 0.5 mM MnCl2, at 45°C) [Keppetipola 2007]; 18 mM for 2',3'-cAMP (mutant enzyme D236E, in 50 mM Tris-HCl (pH 7.5), 0.5 mM MnCl2, at 45°C) [Keppetipola 2007]; 18 mM for 2',3'-cAMP (mutant enzyme D392E, in 50 mM Tris-HCl (pH 7.5), 0.5 mM MnCl2, at 45°C) [Keppetipola 2007]; 18 mM for 2',3'-cAMP (wild type enzyme, in 50 mM Tris-HCl (pH 7.5), 0.5 mM MnCl2, at 45°C) [Keppetipola 2007]; 20 mM for 2',3'-cAMP (mutant enzyme H189D, in 50 mM Tris-HCl (pH 7.5), 0.5 mM MnCl2, at 45°C) [Keppetipola 2007]; 24 mM for 2',3'-cAMP (mutant enzyme H323Q, in 50 mM Tris-HCl (pH 7.5), 0.5 mM MnCl2, at 45°C) [Keppetipola 2007]; 28 mM for 2',3'-cAMP (mutant enzyme H189E, in 50 mM Tris-HCl (pH 7.5), 0.5 mM MnCl2, at 45°C) [Keppetipola 2007]; 29 mM for 2',3'-cAMP (mutant enzyme H189A, in 50 mM Tris-HCl (pH 7.5), 0.5 mM MnCl2, at 45°C) [Keppetipola 2007]
KM in Acetivibrio thermocellus: 31 mM for 2',3'-cAMP (mutant enzyme D392N, in 50 mM Tris-HCl (pH 7.5), 0.5 mM MnCl2, at 45°C) [Keppetipola 2007]; 32 mM for 2',3'-cAMP (mutant enzyme H323A, in 50 mM Tris-HCl (pH 7.5), 0.5 mM MnCl2, at 45°C) [Keppetipola 2007]; 60 mM for 2',3'-cAMP (mutant enzyme R237Q, in 50 mM Tris-HCl (pH 7.5), 0.5 mM MnCl2, at 45°C) [Keppetipola 2007]; 62 mM for 2',3'-cAMP (mutant enzyme D233E, in 50 mM Tris-HCl (pH 7.5), 0.5 mM MnCl2, at 45°C) [Keppetipola 2007]; 67 mM for p-Nitrophenyl phenylphosphonate (wild type enzyme, in 50 mM Tris-HCl (pH 7.5), 0.5 mM MnCl2, at 45°C) [Keppetipola 2007]; 77 mM for 2',3'-cAMP (mutant enzyme R237A, in 50 mM Tris-HCl (pH 7.5), 0.5 mM MnCl2, at 45°C) [Keppetipola 2007]; 100 mM for 2',3'-cAMP (mutant enzyme D392A, in 50 mM Tris-HCl (pH 7.5), 0.5 mM MnCl2, at 45°C) [Keppetipola 2007]; 100 mM for 2',3'-cAMP (mutant enzyme R237K, in 50 mM Tris-HCl (pH 7.5), 0.5 mM MnCl2, at 45°C) [Keppetipola 2007]
kcat in Acetivibrio thermocellus: 0.26 s-1 for bis-p-nitrophenyl phosphate (mutant enzyme H264Q, at 45°C, in 50 mM Tris-HCl (pH 8.0), 0.5 mM MnCl2) [Keppetipola 2006]; 0.52 s-1 for bis-p-nitrophenyl phosphate (mutant enzyme D392N, at 45°C, in 50 mM Tris-HCl (pH 8.0), 0.5 mM MnCl2) [Keppetipola 2006]; 0.92 s-1 for bis-p-nitrophenyl phosphate (mutant enzyme H264Q, at 45°C, in 50 mM Tris-HCl (pH 8.0), 0.5 mM NiCl2) [Keppetipola 2006]; 1.1 s-1 for bis-p-nitrophenyl phosphate (mutant enzyme R237A, at 45°C, in 50 mM Tris-HCl (pH 8.0), 0.5 mM NiCl2) [Keppetipola 2006]; 1.23 s-1 for bis-p-nitrophenyl phosphate (mutant enzyme H264A, at 45°C, in 50 mM Tris-HCl (pH 8.0), 0.5 mM MnCl2) [Keppetipola 2006]; 1.7 s-1 for bis-p-nitrophenyl phosphate (wild type enzyme, at 45°C, in 50 mM Tris-HCl (pH 8.0), 0.5 mM NiCl2) [Keppetipola 2006]; 1.88 s-1 for p-nitrophenyl phosphate (mutant enzyme D236E, at 45°C, in 50 mM Tris-HCl (pH 7.5), 0.5 mM MnCl2) [Keppetipola 2006]; 2.13 s-1 for bis-p-nitrophenyl phosphate (mutant enzyme H376D, at 45°C, in 50 mM Tris-HCl (pH 8.0) 0.5 mM MnCl2) [Keppetipola 2006]; 2.5 s-1 for p-nitrophenyl phosphate (mutant enzyme R237K, at 45°C, in 50 mM Tris-HCl (pH 7.5), 0.5 mM MnCl2) [Keppetipola 2006]; 2.53 s-1 for bis-p-nitrophenyl phosphate (mutant enzyme D236A, at 45°C, in 50 mM Tris-HCl (pH 8.0) 0.5 mM NiCl2) [Keppetipola 2006]; 3-6 s-1 for bis-p-nitrophenyl phosphate (mutant enzyme H189D, at 45°C, in 50 mM Tris-HCl (pH 8.0), 0.5 mM MnCl2) [Keppetipola 2006]; 3.13 s-1 for bis-p-nitrophenyl phosphate (mutant enzyme H376N, at 45°C, in 50 mM Tris-HCl (pH 8.0),0.5 mM MnCl2) [Keppetipola 2006]; 3.33 s-1 for bis-p-nitrophenyl phosphate (mutant enzyme H189Q, at 45°C, in 50 mM Tris-HCl (pH 8.0), 0.5 mM MnCl2) [Keppetipola 2006]; 3.42 s-1 for p-nitrophenyl phosphate (mutant enzyme D392E, at 45°C, in 50 mM Tris-HCl (pH 7.5), 0.5 mM MnCl2) [Keppetipola 2006]; 3.63 s-1 for bis-p-nitrophenyl phosphate (mutant enzyme R237K, at 45°C, in 50 mM Tris-HCl (pH 8.0), 0.5 mM NiCl2) [Keppetipola 2006]; 3.72 s-1 for bis-p-nitrophenyl phosphate (mutant enzyme H189A, at 45°C, in 50 mM Tris-HCl (pH 8.0), 0.5 mM MnCl2) [Keppetipola 2006]; 4.05 s-1 for bis-p-nitrophenyl phosphate (mutant enzyme H376N, at 45°C, in 50 mM Tris-HCl (pH 8.0),0.5 mM MnCl2) [Keppetipola 2006]; 5.25 s-1 for p-nitrophenyl phosphate (mutant enzyme H376N, at 45°C, in 50 mM Tris-HCl (pH 7.5), 0.5 mM MnCl2) [Keppetipola 2006]; 8.8 s-1 for bis-p-nitrophenyl phosphate (mutant enzyme D392E, at 45°C, in 50 mM Tris-HCl (pH 8.0), 0.5 mM MnCl2) [Keppetipola 2006]
kcat in Acetivibrio thermocellus: 9.33 s-1 for bis-p-nitrophenyl phosphate (mutant enzyme D236N, at 45°C, in 50 mM Tris-HCl (pH 8.0) 0.5 mM NiCl2) [Keppetipola 2006]; 9.58 s-1 for p-nitrophenyl phosphate (mutant enzyme D236A, at 45°C, in 50 mM Tris-HCl (pH 7.5), 0.5 mM MnCl2) [Keppetipola 2006]; 12 s-1 for bis-p-nitrophenyl phosphate (mutant enzyme H264N, at 45°C, in 50 mM Tris-HCl (pH 8.0), 0.5 mM NiCl2) [Keppetipola 2006]; 13.77 s-1 for bis-p-nitrophenyl phosphate (mutant enzyme D392N, at 45°C, in 50 mM Tris-HCl (pH 8.0), 0.5 mM MnCl2) [Keppetipola 2006]; 15 s-1 for p-nitrophenyl phosphate (wild type enzyme, at 45°C, in 50 mM Tris-HCl (pH 7.5), 0.5 mM MnCl2) [Keppetipola 2006]; 16.9 s-1 for bis-p-nitrophenyl phosphate (wild type enzyme, at 45°C, in 50 mM Tris-HCl (pH 8.0), 0.5 mM MnCl2) [Keppetipola 2006]; 18 s-1 for bis-p-nitrophenyl phosphate (mutant enzyme H264A, at 45°C, in 50 mM Tris-HCl (pH 8.0), 0.5 mM NiCl2) [Keppetipola 2006]; 19.33 s-1 for bis-p-nitrophenyl phosphate (mutant enzyme R237A, at 45°C, in 50 mM Tris-HCl (pH 8.0), 0.5 mM NiCl2) [Keppetipola 2006]; 23.17 s-1 for bis-p-nitrophenyl phosphate (wild type enzyme, at 45°C, in 50 mM Tris-HCl (pH 8.0), 0.5 mM MnCl2) [Keppetipola 2006]; 30.83 s-1 for p-nitrophenyl phosphate (wild type enzyme, at 45°C, in 50 mM Tris-HCl (pH 7.5), 0.5 mM MnCl2) [Keppetipola 2006]; 33 s-1 for bis-p-nitrophenyl phosphate (mutant enzyme R237Q, at 45°C, in 50 mM Tris-HCl (pH 8.0), 0.5 mM NiCl2) [Keppetipola 2006]; 38.33 s-1 for p-nitrophenyl phosphate (mutant enzyme D236N, at 45°C, in 50 mM Tris-HCl (pH 7.5), 0.5 mM MnCl2) [Keppetipola 2006]; 43.5 s-1 for bis-p-nitrophenyl phosphate (mutant enzyme D236A, at 45°C, in 50 mM Tris-HCl (pH 8.0), 0.5 mM MnCl2) [Keppetipola 2006]; 52.33 s-1 for bis-p-nitrophenyl phosphate (mutant enzyme H264Q, at 45°C, in 50 mM Tris-HCl (pH 8.0), 0.5 mM MnCl2) [Keppetipola 2006]; 65.83 s-1 for bis-p-nitrophenyl phosphate (mutant enzyme D236N, at 45°C, in 50 mM Tris-HCl (pH 8.0), 0.5 mM MnCl2) [Keppetipola 2006]; 117.5 s-1 for bis-p-nitrophenyl phosphate (mutant enzyme H189E, at 45°C, in 50 mM Tris-HCl (pH 8.0), 0.5 mM MnCl2) [Keppetipola 2006]; 146.7 s-1 for p-nitrophenyl phosphate (mutant enzyme H264N, at 45°C, in 50 mM Tris-HCl (pH 7.5), 0.5 mM MnCl2) [Keppetipola 2006]; 253.3 s-1 for bis-p-nitrophenyl phosphate (mutant enzyme H264A, at 45°C, in 50 mM Tris-HCl (pH 8.0), 0.5 mM MnCl2) [Keppetipola 2006]; for 2',3'-cAMP (mutant enzyme D236E, in 50 mM Tris-HCl (pH 7.5), 0.5 mM MnCl2, at 45°C) [Keppetipola 2007]
kcat in Acetivibrio thermocellus: 0.04-1.97 s-1 for 2',3'-cAMP (mutant enzyme R237A, in 50 mM Tris-HCl (pH 7.5), 0.5 mM MnCl2, at 45°C) [Keppetipola 2007]; 0.04-1.97 s-1 for 2',3'-cAMP (wild type enzyme, in 50 mM Tris-HCl (pH 7.5), 0.5 mM MnCl2, at 45°C) [Keppetipola 2007]; 0.833 s-1 for 2',3'-cAMP (mutant enzyme D392E, in 50 mM Tris-HCl (pH 7.5), 0.5 mM MnCl2, at 45°C) [Keppetipola 2007]; 0.97 s-1 for 2',3'-cAMP (mutant enzyme H189E, in 50 mM Tris-HCl (pH 7.5), 0.5 mM MnCl2, at 45°C) [Keppetipola 2007]; 1.1 s-1 for 2',3'-cAMP (mutant enzyme D392N, in 50 mM Tris-HCl (pH 7.5), 0.5 mM MnCl2, at 45°C) [Keppetipola 2007]; 1.45 s-1 for 2',3'-cAMP (mutant enzyme H189A, in 50 mM Tris-HCl (pH 7.5), 0.5 mM MnCl2, at 45°C) [Keppetipola 2007]; 1.67 s-1 for 2',3'-cAMP (mutant enzyme D392A, in 50 mM Tris-HCl (pH 7.5), 0.5 mM MnCl2, at 45°C) [Keppetipola 2007]; 3.2 s-1 for 2',3'-cAMP (mutant enzyme H376D, in 50 mM Tris-HCl (pH 7.5), 0.5 mM MnCl2, at 45°C) [Keppetipola 2007]; 3.25 s-1 for 2',3'-cAMP (mutant enzyme D233E, in 50 mM Tris-HCl (pH 7.5), 0.5 mM MnCl2, at 45°C) [Keppetipola 2007]; 3.5 s-1 for 2',3'-cAMP (mutant enzyme R237Q, in 50 mM Tris-HCl (pH 7.5), 0.5 mM MnCl2, at 45°C) [Keppetipola 2007]; 4.53 s-1 for 2',3'-cAMP (mutant enzyme D236A, in 50 mM Tris-HCl (pH 7.5), 0.5 mM MnCl2, at 45°C) [Keppetipola 2007]; 5.13 s-1 for 2',3'-cAMP (mutant enzyme H376N, in 50 mM Tris-HCl (pH 7.5), 0.5 mM MnCl2, at 45°C) [Keppetipola 2007]; 5.77 s-1 for 2',3'-cAMP (mutant enzyme D236N, in 50 mM Tris-HCl (pH 7.5), 0.5 mM MnCl2, at 45°C) [Keppetipola 2007]; 6.03 s-1 for 2',3'-cAMP (mutant enzyme D236E, in 50 mM Tris-HCl (pH 7.5), 0.5 mM MnCl2, at 45°C) [Keppetipola 2007]; 6.5 s-1 for 2',3'-cAMP (mutant enzyme H323Q, in 50 mM Tris-HCl (pH 7.5), 0.5 mM MnCl2, at 45°C) [Keppetipola 2007]; 8.1 s-1 for 2',3'-cAMP (mutant enzyme R237K, in 50 mM Tris-HCl (pH 7.5), 0.5 mM MnCl2, at 45°C) [Keppetipola 2007]; 8.55 s-1 for 2',3'-cAMP (mutant enzyme R237A, in 50 mM Tris-HCl (pH 7.5), 0.5 mM MnCl2, at 45°C) [Keppetipola 2007]; 8.93 s-1 for 2',3'-cAMP (wild type enzyme, in 50 mM Tris-HCl (pH 7.5), 0.5 mM MnCl2, at 45°C) [Keppetipola 2007]; 9.1 s-1 for 2',3'-cAMP (mutant enzyme H323A, in 50 mM Tris-HCl (pH 7.5), 0.5 mM MnCl2, at 45°C) [Keppetipola 2007]; 15.97 s-1 for 2',3'-cAMP (mutant enzyme D392E, in 50 mM Tris-HCl (pH 7.5), 0.5 mM MnCl2, at 45°C) [Keppetipola 2007]; 17.17 s-1 for 2',3'-cAMP (mutant enzyme H189E, in 50 mM Tris-HCl (pH 7.5), 0.5 mM MnCl2, at 45°C) [Keppetipola 2007]; 18.67 s-1 for 2',3'-cAMP (mutant enzyme D392N, in 50 mM Tris-HCl (pH 7.5), 0.5 mM MnCl2, at 45°C) [Keppetipola 2007]
kcat in Acetivibrio thermocellus: 20.17 s-1 for 2',3'-cAMP (mutant enzyme R237Q, in 50 mM Tris-HCl (pH 7.5), 0.5 mM MnCl2, at 45°C) [Keppetipola 2007]; 26.17 s-1 for 2',3'-cAMP (mutant enzyme R237K, in 50 mM Tris-HCl (pH 7.5), 0.5 mM MnCl2, at 45°C) [Keppetipola 2007]; 27.83 s-1 for p-Nitrophenyl phenylphosphonate (wild type enzyme, in 50 mM Tris-HCl (pH 7.5), 0.5 mM MnCl2, at 45°C) [Keppetipola 2007]; 34.33 s-1 for 2',3'-cAMP (mutant enzyme H189D, in 50 mM Tris-HCl (pH 7.5), 0.5 mM MnCl2, at 45°C) [Keppetipola 2007]
Variants in Acetivibrio thermocellus: D236A (decreased activity compared to the wild type enzyme) [Keppetipola 2006]; D236E (decreased activity compared to the wild type enzyme) [Keppetipola 2006]; D236N (similar activity compared to the wild type enzyme) [Keppetipola 2006]; D392E (decreased activity compared to the wild type enzyme) [Keppetipola 2006]; D392N (decreased activity compared to the wild type enzyme) [Keppetipola 2006]; H189A (decreased activity compared to the wild type enzyme) [Keppetipola 2006]; H189D (decreased activity compared to the wild type enzyme) [Keppetipola 2006]; H189E (decreased activity compared to the wild type enzyme) [Keppetipola 2006]; H189Q (decreased activity compared to the wild type enzyme) [Keppetipola 2006]; H264A (decreased activity compared to the wild type enzyme) [Keppetipola 2006]; H264N (increased activity compared to the wild type enzyme) [Keppetipola 2006]; H264Q (decreased activity compared to the wild type enzyme) [Keppetipola 2006]; H376D (decreased activity compared to the wild type enzyme) [Keppetipola 2006]; H376N (decreased activity compared to the wild type enzyme) [Keppetipola 2006]; R237A (decreased activity compared to the wild type enzyme) [Keppetipola 2006]; R237K (increased activity compared to the wild type enzyme) [Keppetipola 2006]; R237Q (decreased activity compared to the wild type enzyme) [Keppetipola 2006]; D233E (decreased activity compared to the wild type enzyme for hydrolysis of 2',3'-cAMP) [Keppetipola 2007]; D236A (64% as active as wild-type Pnkp in cleaving 2',3'-cAMP) [Keppetipola 2007]; D236E (decreased activity compared to the wild type enzyme for hydrolysis of 2',3'-cAMP) [Keppetipola 2007]; D236N (decreased activity compared to the wild type enzyme for hydrolysis of 2',3'-cAMP) [Keppetipola 2007]; D392A (7-10% as active as wild type Pnkp) [Keppetipola 2007]; D392E (increased activity compared to the wild type enzyme for hydrolysis of 2',3'-cAMP) [Keppetipola 2007]; D392N (increased activity compared to the wild type enzyme for hydrolysis of 2',3'-cAMP) [Keppetipola 2007]; H189A (17% as active as wild type Pnkp) [Keppetipola 2007]; H189A (decreased activity compared to the wild type enzyme for hydrolysis of 2',3'-cAMP) [Keppetipola 2007]; H189D (the mutation imposes strict specificity for a 2',3' cyclic phosphate, which is cleaved to form a single 2'-NMP product and shows increased activity compared to the wild type enzyme) [Keppetipola 2007]; H189E (increased activity compared to the wild type enzyme for hydrolysis of 2',3'-cAMP) [Keppetipola 2007]
Variants in Acetivibrio thermocellus: H264A (10% as active as wild-type Pnkp in cleaving 2',3'-cAMP) [Keppetipola 2007]; H323A (60% of wild type activity) [Keppetipola 2007]; H323Q (decreased activity compared to the wild type enzyme for hydrolysis of 2',3'-cAMP) [Keppetipola 2007]; H376A (7-10% as active as wild type Pnkp) [Keppetipola 2007]; H376D (decreased activity compared to the wild type enzyme for hydrolysis of 2',3'-cAMP) [Keppetipola 2007]; H376N (decreased activity compared to the wild type enzyme for hydrolysis of 2',3'-cAMP) [Keppetipola 2007]; N263A (7-10% as active as wild type Pnkp) [Keppetipola 2007]; R237A (24% as active as wild-type Pnkp in cleaving 2',3'-cAMP) [Keppetipola 2007]; R237K (increased activity compared to the wild type enzyme for hydrolysis of 2',3'-cAMP) [Keppetipola 2007]; R237Q (increased activity compared to the wild type enzyme for hydrolysis of 2',3'-cAMP) [Keppetipola 2007]
pH optimum in Acetivibrio thermocellus: 7 (in the presence of Mn2+) [Keppetipola 2007]
pH stability in Acetivibrio thermocellus: 5.5-8 (activity declines sharply at less than pH 5.5 or above pH 8.0) [Keppetipola 2007]
Cloning in Acetivibrio thermocellus: expressed in Escherichia coli as His-tagged fusion protein [Keppetipola 2006]; expressed in Escherichia coli [Keppetipola 2007]
Purification in Acetivibrio thermocellus: nickel-agarose chromatography [Keppetipola 2006]; Ni-agarose chromatography [Keppetipola 2007]
Names used in Acetivibrio thermocellus: PNKP (belongs to the dinuclear metallophosphoesterase superfamily) [Keppetipola 2006]; polynucleotide kinase/phosphatase (multifunctional enzyme that catalyzes the phosphorylation of 5'-OH termini of DNA or RNA polynucleotides and the dephosphorylation of 3'-phosphate and 2'-phosphate ribonucleotides) [Keppetipola 2006]; PNKP [Keppetipola 2007]; polynucleotide kinase-phosphatase (prefers a 2',3' cyclic phosphate to a 3',5'cyclic phosphate) [Keppetipola 2007]

Protein in Homo sapiens: PNKP (Q96T60) [Jilani 1999a, Ali 2009]; PNKP (Q96T60) (bifunctional, c.f. EC 2.7.1.78; polyp prevention trial participants) [Murphy 2008]; studied in [Freschauf 2009, Freschauf 2010, Shen 2010, Weinfeld 2011, Tahbaz 2012, Della-Maria 2012, Shirodkar 2013, Chatterjee 2015]
Natural substrates and products in Homo sapiens: 3'-phopsho-5'-hydroxy-DNA -> ? (role in repair of DNA strand breaks caused by oxidative damage) [Jilani 1999a]; structure of the human PNKP FHA domain bound to a doubly phosphorylated phosphopeptide derived from XRCC1, overview [Weinfeld 2011]; 3'-phosphopolynucleotide + H2O -> polynucleotide + phosphate [Tahbaz 2012]; the enzyme acts on mitochondrial DNA and interacts with the mitochondrial proteins, overview [Tahbaz 2012]; 3'-phospho-5'-hydroxy-DNA + H2O -> ? [Della-Maria 2012]
Substrates and products in Homo sapiens: pTp + H2O -> pT + phosphate [Jilani 1999a]
Activators (+) in Homo sapiens: XRCC1 (DNA repair scaffold protein, mechanism, overview) [Weinfeld 2011]; XRCC4 (DNA repair scaffold protein, mechanism, overview) [Weinfeld 2011]
Inhibitors (-) in Homo sapiens: 2-(1-hydroxyundecyl)-1-(4-nitrophenylamino)-6-phenyl-6,7a-dihydro-1H-pyrrolo[3,4-b]pyridine-5,7(2H,4aH)-dione (A12B4C3) [Freschauf 2009]; 2-(hydroxy(3,4,5-trimethoxyphenyl)methyl)-1-(4-nitrophenylamino)-6-phenyl-6,7a-dihydro-1H-pyrrolo[3,4-b]pyridine-5,7(2H,4aH)-dione (A6B4C3) [Freschauf 2009]; 2-(hydroxy(phenyl)methyl)-1-(4-nitrophenylamino)-6-phenyl-6,7a-dihydro-1H-pyrrolo[3,4-b]pyridine-5,7(2H,4aH)-dione (A1B4C3) [Freschauf 2009]; 2-(hydroxy(thiophen-2-yl)methyl)-6-methyl-1-(phenylamino)-6,7a-dihydro-1H-pyrrolo[3,4-b]pyridine-5,7(2H,4aH)-dione (A39B1C2) [Freschauf 2009]; tert-butyl 2-(1-hydroxy-2,2-diphenylethyl)-6-methyl-5,7-dioxo-2,4a,5,6,7,7a-hexahydro-1H-pyrrolo[3,4-b]pyridin-1-ylcarbamate (A26B11C2) [Freschauf 2009]; 2-(1-hydroxyundecyl)-1-(4-nitrophenylamino)-6-phenyl-6,7a-dihydro-1H-pyrrolo[3,4-b]pyridine-5,7(2H,4aH)-dione (i.e. A12B4C3, a potent, noncompetitive inhibitor of the phosphatase activity of human polynucleotide kinase/phosphatase in vitro. The inhibitor can form a ternary complex with PNKP and a DNA substrate, the inhibitor does not prevent DNA from binding to the phosphatase DNA binding site, but disrupts the secondary structure of PNKP, interaction between Trp402 of PNKP and the inhibitor. A12B4C3 sensitizes A549 human lung cancer cells to the topoisomerase I poison, camptothecin, but not the topoisomerase II poison, etoposide, in a manner similar to small interferingRNAagainst PNKP) [Freschauf 2010]
IC50 in Homo sapiens: 0.00006 mM for 2-(1-hydroxyundecyl)-1-(4-nitrophenylamino)-6-phenyl-6,7a-dihydro-1H-pyrrolo[3,4-b]pyridine-5,7(2H,4aH)-dione (near maximal inhibition with 0.010 mM) [Freschauf 2009]; 0.0003 mM for 2-(hydroxy(3,4,5-trimethoxyphenyl)methyl)-1-(4-nitrophenylamino)-6-phenyl-6,7a-dihydro-1H-pyrrolo[3,4-b]pyridine-5,7(2H,4aH)-dione [Freschauf 2009]
KM in Homo sapiens: 0.0000179 mM for 3'-phospho-5'-hydroxy-DNA (at pH 7.5 and 37°C) [Della-Maria 2012]
kcat in Homo sapiens: 0.42 s-1 for 3'-phospho-5'-hydroxy-DNA (at pH 7.5 and 37°C) [Della-Maria 2012]
kcat/KM in Homo sapiens: 23330 mM-1 s-1 for 3'-phospho-5'-hydroxy-DNA (at pH 7.5 and 37°C) [Della-Maria 2012]
Specific activity in Homo sapiens: genotype variant NKP T5644G in polynucleotide kinase 3' phosphatase (PNKP) and risk of adenoma recurrence analyzed by unconditional logistic regression models, SNP genotyping, allele-specific PCR and mass spectromety, no association or effect modification between genotype, dietary components and risk of adenoma recurrence, PNKP T5644G variant not involved in adenoma recurrence [Murphy 2008]
Function in Homo sapiens: physiological function (the enzyme is involved in repair of DNA single and double strand breaks following exposure of cells to ionizing radiation) [Freschauf 2010]; malfunction (mutations result in severe neurological disease) [Shen 2010]; malfunction (mutations that lead to alterations in PNKP, similar to mutations in genes encoding other strand break repair proteins, are associated with a severe autosomal recessive neurological disorder) [Weinfeld 2011]; PNKP function is modulated by interaction with the DNA repair scaffold proteins XRCC1 and XRCC4, which is mediated by binding of the PNKP FHA domain to phosphorylated motifs on XRCC1 and XRCC4, overview [Weinfeld 2011]; physiological function (polynucleotide kinase/phosphatase serves a crucial role in the repair of DNA strand breaks by catalyzing the restoration of 5'-phosphate and 3'-hydroxyl termini. It is involved in single-strand break repair and participates in several DNA repair pathways through interactions with other DNA repair proteins, notably XRCC1 and XRCC4, regulation and enzyme recruitment, overview. Physiological importance of PNKP in maintaining the genomic stability of normal tissues, particularly developing neural cells, as well as enhancing the resistance of cancer cells to genotoxic therapeutic agents. The enzyme also performs base excision and double-strand break repair, overview) [Weinfeld 2011]; physiological function (the mitochondrial enzyme polynucleotide kinase/phosphatase is required in mitochondrial DNA repair, overview) [Tahbaz 2012]; metabolism (interaction between XRCC1 and polynucleotide kinase 3'-phosphatase is critical for the retention of XRCC1 at DNA damage sites and DNA damage repair) [Della-Maria 2012]; metabolism (aprataxin polynucleotide kinase/phosphatase-like factor (APLF) facilitates nonhomologous end joining (NHEJ) and associates with the core NHEJ components XRCC4-DNA ligase IV and Ku. The APLF-Ku interaction is functionally important in DNA repair and may be important for APLF stability) [Shirodkar 2013]; physiological function (PNKP stably associates with ataxin-3. Purified wild-type ataxin-3 stimulates, and the mutant form specifically inhibits, PNKP's 3'-phosphatase activity in vitro. ATXN3-deficient cells also show decreased PNKP activity) [Chatterjee 2015]
Localisation in Homo sapiens: mitochondrion (the enzyme contains a functional mitochondrial-targeting signal, consisting of amino acids 432-441 (ARYVQCARAA), close to its C-terminus) [Tahbaz 2012]; nucleus [Shirodkar 2013]
Source tissue in Homo sapiens: A-549 cell [Freschauf 2010, Tahbaz 2012]; MDA-MB-231 cell [Freschauf 2010]; HeLa cell [Weinfeld 2011]; MCF-7 cell [Tahbaz 2012]; HEK-293 cell [Chatterjee 2015]; SH-SY5Y cell [Chatterjee 2015]
Variants in Homo sapiens: kinase negative PNKP is generated by site-directed mutagenesis using RNAi-resistant PNKP cDNA. Phosphatase negative PNKP is generated by site-directed mutagenesis using RNAi-resistant PNKP cDNA, enzyme-deficient A-549 cells are constructed by expression of shRNA [Tahbaz 2012]
Subunits in Homo sapiens: x * 57100, calculation from sequence of cDNA [Jilani 1999a]; x * 57100 [Freschauf 2009]; PNK phosphatase is a multidomain enzyme that consists of an N-terminal forkhead-associated domain and a C-terminal catalytic domain composed of fused phosphatase and kinase subdomains, structure of mammalian PNK phosphatase, overview [Weinfeld 2011]
Molecular weight in Homo sapiens: 57100 Da (x * 57100, calculation from sequence of cDNA) [Jilani 1999a]; 57100 Da (x * 57100) [Freschauf 2009]
pH optimum in Homo sapiens: 7.4 (assay at) [Freschauf 2010]; 8.2 (assay at) [Tahbaz 2012]
Temperature optimum in Homo sapiens: 37 °C (assay at) [Freschauf 2010]
Crystal structure in Homo sapiens: N-terminal region (residues 1-139) [Ali 2009]
Cloning in Homo sapiens: expression in Escherichia coli [Jilani 1999a]; expression of wild-type and mutant enzymes in Escherichia coli strain DE3(BL21) pLysS [Freschauf 2010]; N-terminal region (residues 1-139) expressed in Escherichia coli Rosetta2(DE3) pLysS [Ali 2009]; expression of N-or C-terminally His-tagged enzyme in A-549 cells, expression of N-terminally His-tagged wild-type and mutant enzymes in Escherichia coli [Tahbaz 2012]
Purification in Homo sapiens: N-terminal region (residues 1-139), immobilized metal ion affinity chromatography, gel filtration [Ali 2009]; recombinant N-terminally His-tagged wild-type and mutant enzymes from Escherichia coli by nickel affinity chromatography [Tahbaz 2012]
Application in Homo sapiens: pharmacology (PNKP, similar to several other DNA repair proteins, is of increasing clinical interest owing to the identification of small molecule inhibitors of these enzymes that sensitize cells to IR or chemotherapeutic agents) [Weinfeld 2011]; medicine (human Machado-Joseph disease patients' brain samples show a significant accumulation of DNA strand breaks. PNKP stably associates with ataxin-3, a polyglutamine repeat-containing protein mutated in spinocerebellar ataxia type 3, i.e. Machado-Joseph disease) [Chatterjee 2015]
Names used in Homo sapiens: polynucleotide kinase/phosphatase [Freschauf 2009, Freschauf 2010, Weinfeld 2011, Tahbaz 2012, Shirodkar 2013]; PNKP [Freschauf 2010, Shen 2010, Weinfeld 2011, Della-Maria 2012, Shirodkar 2013]; polynucleotide kinase 3'-phosphatase [Shen 2010, Ali 2009, Della-Maria 2012]; polynucleotide kinase phosphatase [Della-Maria 2012]; APLF (also known as PALF and Xip1) [Shirodkar 2013]; APTX/PNKP-like factor [Shirodkar 2013]

References:
[Jilani 1999a] Jilani, A.; Ramotar, D.; Slack, C.; Ong, C.; Yang, X.M.; Scherer, S.W.; Lasko, D.D. Molecular cloning of the human gene, PNKP, encoding a polynucleotide kinase 3-phosphatase and evidence for its role in repair of DNA strand breaks caused by oxidative damage (1999), J. Biol. Chem., 274, 24176-24186.
[Keppetipola 2006] Keppetipola, N.; Shuman, S. Distinct enzymic functional groups are required for the phosphomonoesterase and phosphodiesterase activities of Clostridium thermocellum polynucleotide kinase/phosphatase (2006), J. Biol. Chem., 281, 19251-19259.
[Keppetipola 2007] Keppetipola, N.; Shuman, S. Characterization of the 2,3 cyclic phosphodiesterase activities of Clostridium thermocellum polynucleotide kinase-phosphatase and bacteriophage lambda phosphatase (2007), Nucleic Acids Res., 35, 7721-7732.
[Murphy 2008] Murphy, G.; Sansbury, L.S.; Bergen, A.W.; Wang, Z.; Schatzkin, A.; Lehman, T.; Kalidindi, A.; Modali, R.; Lanza, E. Polynucleotide kinase 3' phosphatase variant, dietary variables and risk of adenoma recurrence in the Polyp Prevention Trial (2008), Eur. J. Cancer Prev., 17, 287-290.
[Freschauf 2009] Freschauf, G.K.; Karimi-Busheri, F.; Ulaczyk-Lesanko, A.; Mereniuk, T.R.; Ahrens, A.; Koshy, J.M.; Rasouli-Nia, A.; Pasarj, P.; Holmes, C.F.; Rininsland, F.; Hall, D.G.; Weinfeld, M. Identification of a small molecule inhibitor of the human DNA repair enzyme polynucleotide kinase/phosphatase (2009), Cancer Res., 69, 7739-7746.
[Freschauf 2010] Freschauf, G.K.; Mani, R.S.; Mereniuk, T.R.; Fanta, M.; Virgen, C.A.; Dianov, G.L.; Grassot, J.M.; Hall, D.G.; Weinfeld, M. Mechanism of action of an imido-piperidine inhibitor of human polynucleotide kinase/phosphatase (2010), J. Biol. Chem., 285, 2351-2360.
[Shen 2010] Shen, J.; Gilmore, E.C.; Marshall, C.A.; Haddadin, M.; Reynolds, J.J.; Eyaid, W.; Bodell, A.; Barry, B.; Gleason, D.; Allen, K.; Ganesh, V.S.; Chang, B.S.; Grix, A.; Hill, R.S.; Topcu, M.; Caldecott, K.W.; Barkovich, A.J.; Walsh, C.A. Mutations in PNKP cause microcephaly, seizures and defects in DNA repair (2010), Nat. Genet., 42, 245-249.
[Ali 2009] Ali, A.A.; Jukes, R.M.; Pearl, L.H.; Oliver, A.W. Specific recognition of a multiply phosphorylated motif in the DNA repair scaffold XRCC1 by the FHA domain of human PNK (2009), Nucleic Acids Res., 37, 1701-1712.
[Weinfeld 2011] Weinfeld, M.; Mani, R.S.; Abdou, I.; Aceytuno, R.D.; Glover, J.N. Tidying up loose ends: the role of polynucleotide kinase/phosphatase in DNA strand break repair (2011), Trends Biochem. Sci., 36, 262-271.
[Tahbaz 2012] Tahbaz, N.; Subedi, S.; Weinfeld, M. Role of polynucleotide kinase/phosphatase in mitochondrial DNA repair (2012), Nucleic Acids Res., 40, 3484-3495.
[Della-Maria 2012] Della-Maria, J.; Hegde, M.L.; McNeill, D.R.; Matsumoto, Y.; Tsai, M.S.; Ellenberger, T.; Wilson, D.M.; Mitra, S.; Tomkinson, A.E. The interaction between polynucleotide kinase phosphatase and the DNA repair protein XRCC1 is critical for repair of DNA alkylation damage and stable association at DNA damage sites (2012), J. Biol. Chem., 287, 39233-39244.
[Shirodkar 2013] Shirodkar, P.; Fenton, A.L.; Meng, L.; Koch, C.A. Identification and functional characterization of a Ku-binding motif in aprataxin polynucleotide kinase/phosphatase-like factor (APLF) (2013), J. Biol. Chem., 288, 19604-19613.
[Chatterjee 2015] Chatterjee, A.; Saha, S.; Chakraborty, A.; Silva-Fernandes, A.; Mandal, S.M.; Neves-Carvalho, A.; Liu, Y.; Pandita, R.K.; Hegde, M.L.; Hegde, P.M.; Boldogh, I.; Ashizawa, T.; Koeppen, A.H.; Pandita, T.K.; Maciel, P.; Sarkar, P.S.; Hazra, T.K. The role of the mammalian DNA end-processing enzyme polynucleotide kinase 3-phosphatase in spinocerebellar ataxia type 3 pathogenesis (2015), PLoS Genet., 11, e1004749 .